# Epha1
Organism: Mus musculus
Protein name: Ephrin type-A receptor 1

Ligands in cell-cell communication lists:
- Efna1 (Ephrin-A1): listed by Baccin 2020, Cain 2020, CellChatDB v2, CellTalkDB, ConnectomeDB2025, Ding 2016, LIANA mouse consensus, NicheNet v1, OmniPath ligrecextra, Skelly 2018, Yuzwa 2016; EPHA signalling; cell-cell contact; stimulation; secreted ligand; curators' verdict: not expressed; PMID 15114347, 9330863, 11114742, 11519828, 17634955, 19118217, 22568954, 8755474, 9576626, 24003208, 9267020, 18988627, 23331499
- Efna3 (Ephrin-A3): listed by Baccin 2020, Cain 2020, CellChatDB v2, CellTalkDB, ConnectomeDB2025, LIANA mouse consensus, NicheNet v1, OmniPath ligrecextra, Skelly 2018; EPHA signalling; cell-cell contact; inferred from the human pair; membrane ligand; curators' verdict: not expressed; PMID 15114347, 16466970, 11114742, 22568954, 24003208, 28589441
- Efna2 (Ephrin-A2): listed by Cain 2020, CellChatDB v2, CellTalkDB, ConnectomeDB2025, LIANA mouse consensus, NicheNet v1, OmniPath ligrecextra, Skelly 2018; EPHA signalling; cell-cell contact; inferred from the human pair; PMID 15114347, 29351356, 22568954, 24003208, 28589441, 11114742
- Efna4 (Ephrin-A4): listed by Cain 2020, CellChatDB v2, CellTalkDB, ConnectomeDB2025, LIANA mouse consensus, NicheNet v1, OmniPath ligrecextra, Skelly 2018; EPHA signalling; cell-cell contact; inferred from the human pair; PMID 15114347, 11114742, 22568954, 24003208, 28589441
- Efna5 (Ephrin-A5): listed by Cain 2020, CellChatDB v2, CellTalkDB, ConnectomeDB2025, LIANA mouse consensus, NicheNet v1, OmniPath ligrecextra, Skelly 2018; EPHA signalling; cell-cell contact; inferred from the human pair; PMID 15114347, 11114742, 22568954, 24003208, 28589441
- Adam12 (Disintegrin and metalloproteinase domain-containing protein 12): listed by CellTalkDB; PMID 23686306
- Efnb1 (Ephrin-B1): listed by NicheNet v1; predicted
- Efnb2 (Ephrin-B2): listed by NicheNet v1; predicted
- Efnb3 (Ephrin-B3): listed by NicheNet v1; predicted
- Insl6 (Insulin-like peptide INSL6): listed by Yuzwa 2016